cis-1-methyl-7-((4-(2,6-dichlorophenyl)piperidin-1-yl)methyl)-6,7,8,9-tetrahydro-5H-benzocyclohepten-5-ol
Homo sapiens, Comparative Toxicogenomics Database, MeSH C482404

Interactions in context:
- cis-1-methyl-7-((4-(2,6-dichlorophenyl)piperidin-1-yl)methyl)-6,7,8,9-tetrahydro-5H-benzocyclohepten-5-ol binds to and affects the activity of OPRL1 protein (PMID 21438532)

Effects on cell and tissue processes:
- cis-1-methyl-7-((4-(2,6-dichlorophenyl)piperidin-1-yl)methyl)-6,7,8,9-tetrahydro-5H-benzocyclohepten-5-ol inhibits the reaction [nociceptin-amide, Nphe(1)-(pF)Phe(4)-Aib(7)-Arg(14)-Lys(15)- promotes the reaction [Oxidopamine results in decreased cell growth]], in Neurons, Cell Line, Tumor (PMID 26687234)
